citrate degradation (MetaCyc pathway; reactions matched in BKMS-react)

1. citrate + acetyl-holo [citrate lyase acyl-carrier protein] + H+ = citryl-holo [citrate lyase acyl-carrier protein] + acetate
   enzyme: citrate CoA-transferase (EC 2.8.3.10) [Escherichia coli K-12 citF]
   note: This is the first reaction in the two-step sequence of citrate lyase. The citryl-ACP intermediate (|FRAME: Citrate-Lyase-Citryl-Form|) is formed by transfer of ACP from acetyl-ACP (|FRAME: CITRATE-LYASE|).; natural substrates, generic, protein
   ids: MetaCyc CITTRANS-RXN
2. citryl-holo [citrate lyase acyl-carrier protein] = oxaloacetate + acetyl-holo [citrate lyase acyl-carrier protein] + H+
   enzyme: citryl-CoA lyase (EC 4.1.3.34) [Escherichia coli K-12 citE]
   note: This is the second reaction in the two-step sequence of citrate lyase. The citryl-ACP intermediate (|FRAME: Citrate-Lyase-Citryl-Form|) is cleaved with the release of oxaloacetate and the regeneration of acetyl-ACP (|FRAME: CITRATE-LYASE|).; natural substrates, generic, protein
   ids: MetaCyc CITRYLY-RXN
Gene names in square brackets are Swiss-Prot proteins with that EC number.